SHR5 (SGD:S000005470)
GO-CAM causal activity model. Organism: Saccharomyces cerevisiae S288C.

Annotated activities:
- SHR5 acts in protein targeting to membrane [mutant phenotype: PMID 7532279]
- SHR5 acts in protein palmitoylation [mutant phenotype: PMID 16751107]
Other statements:
- SHR5 (active in nucleus-vacuole junction) [direct assay: PMID 41132095]
- SHR5 (contributes to palmitoyltransferase activity) [direct assay: PMID 12193598]
- SHR5 (located in endoplasmic reticulum) [high throughput direct assay: PMID 26928762]
- SHR5 (part of endoplasmic reticulum palmitoyltransferase complex) [physical interaction: PMID 12193598]